A KEGG ortholog group

[Reactions catalysed]
* 3',5'-Cyclic GMP + H2O <=> GMP (R01234)

[Pathways]
* Purine metabolism (map00230)
* Metabolic pathways (map01100)

[Diseases]
* Cone-rod dystrophy and cone dystrophy (H00481)
* Achromatopsia (H00971)

[Functional classification]
* Enzymes > 3. Hydrolases > 3.1  Acting on ester bonds > 3.1.4  Phosphoric-diester hydrolases > 3.1.4.35  3',5'-cyclic-GMP phosphodiesterase

This ortholog is cone cGMP-specific 3',5'-cyclic phosphodiesterase subunit alpha'.
KEGG ortholog K13757
Symbol: PDE6C
EC: 3.1.4.35

[Genes in model organisms]
* Homo sapiens (human): PDE6C
* Mus musculus (house mouse): Pde6c
* Rattus norvegicus (rat): Pde6c
* Danio rerio (zebrafish): pde6c

[Cross-references]
* GO: 0047555

[References]
* Omori K and Kotera J. Overview of PDEs and their regulation. Circ Res 100:309-27 (2007) doi:10.1161/01.RES.0000256354.95791.f1
* Lugnier C. Cyclic nucleotide phosphodiesterase (PDE) superfamily: a new target for the development of specific therapeutic agents. Pharmacol Ther 109:366-98 (2006) doi:10.1016/j.pharmthera.2005.07.003
